prnprs3 (ZFIN:ZDB-GENE-041221-3)
Organism: Danio rerio
Type: Gene Ontology causal activity model

Annotated activities:
- prnprs3 acts causally upstream of or within homophilic cell-cell adhesion [direct assay: PMID 19278297]
- prnprs3 acts causally upstream of or within posterior lateral line system development [mutant phenotype: PMID 25436888]
- prnprs3 acts causally upstream of or within regulation of NMDA receptor activity [mutant phenotype: PMID 23523635]
- prnprs3 acts causally upstream of or within brain morphogenesis [mutant phenotype: PMID 19278297]
- prnprs3 acts causally upstream of or within regulation of apoptotic process [mutant phenotype: PMID 21042590]
- prnprs3 acts causally upstream of or within trigeminal motor nucleus development [mutant phenotype: PMID 21042590]
Other statements:
- prnprs3 (located in plasma membrane) [direct assay: PMID 19278297]